Organisms with evidence: Oryza sativa, Oryza sativa
Source: PlantCyc 17.0

Reactions in order:
1. S-adenosyl-L-methionine + (2S)-naringenin => (2S)-sakuranetin + S-adenosyl-L-homocysteine + H+ (EC 2.1.1.232)
   enzyme: naringenin 7-O-methyltransferase [Oryza sativa], gene not recorded; inhibited by cycloheximide, Cu2+, Zn2+, Cd2+, Mn2+, Hg2+, Ni2+

Pathway name: sakuranetin biosynthesis

Identifier: PWY-5116
Pathway class: Flavonoid Phytoalexin Biosynthesis; Flavanone Biosynthesis
Linked pathways: (2S)-naringenin -> flavonoid biosynthesis
Expected taxonomic range: Magnoliopsida
References: PMID 15388982, 12596847, 10803956, 10975503, 9013895, 15907692, 12943774, 8987602, 8651913, 10814825, 12576658

Summary:
General background: Sakuranetin (5,4'-dihydroxy-7-methoxyflavanone), an flavonoid phytoalexin belongs to a biosynthetic diverse group of compounds involved in the self-defense system of rice against fungal attacks. Besides the phenylpropanoid derivative sakuranetin the other phytoalexins of importance in rice are diterpenes (diterpene phytoalexins precursors biosynthesis) such as momilactone A, oryzalexin A and phytocassane A [PMID 15388982]. The antifungal activity of sakuranetin against Magnaporthe grisea (anamorph, Pyricularia oryzae) the agent of blast, a fungal rice disease causing yield losses up to 50% worldwide was significantly higher than its direct precursor naringenin. Sakuranetin is a highly inducible compound being formed after UV-irradiation [PMID 12596847], methionine application and wounding [PMID 10803956], jasmonic acid, CuCl2 and the phytotoxin coronatine [PMID 10975503], treatment with (-)-enantiomers of jasmonate-amino acid-conjugates, e.g. (-)-jasmonoyl-L-phenylalanine [PMID 9013895] and after fungal infection [PMID 12596847] [PMID 15907692]. However, sakuranetin is not restricted to rice and has also been found in other plants executing a similar function as a phytoalexin [PMID 12943774]. About the pathway: Sakuranetin is catalyzed by the naringenin 7-O-methyltransferase from naringenin using S-adenosyl-L-methionine as methyl group donor. The 7-O-methylation has been discussed as the fungi-toxic principle since naringenin itself does not exhibit mentionable anti-fungal activities. It has been demonstrated that introducing a methyl group to the 7-O-position of the flavonoid A-ring of potential phytoalexins such as apigeninidin considerably increased the fungicidal activity [PMID 8987602]. The naringenin 7-O-methyltransferase (NOMT) catalyzing the formation of sakuranetin has been purified from Oryza sativa and characterized with regard to physical properties and kinetic parameters [PMID 8651913] [PMID 10814825]. Besides naringenin other flavanones such as luteolin and apigenin (see luteolin biosynthesis) were accepted as substrates with comparable turnover rates but isoflavanones, dihydroflavonols and phenylpropanoid acids, e.g. caffeic acid were not [PMID 10814825]. The degradation of sakuranetin has been far less investigated. The metabolism of sakuranetin by the filamentous fungi Cunninghamella elegans yielded both naringenin and its 4'-sulfate derivative indicating that the fungus is able to demethylate at the 7-O-position of the flavanone A ring followed by sulfation of the 4'-position in ring B [PMID 12576658].
